MNXR105627: Y+LAT2 Utilized transport

Reaction: Na(+) [side 1] + glycine [side 1] + L-homoserine [side 2] = Na(+) [side 2] + glycine [side 2] + L-homoserine [side 1]
Mass and charge balanced. Transport between compartments.
Compounds:
- Na(+) (MNXM27; chebi:29101), Na, charge 1, SMILES [Na+]
- glycine (MNXM29; chebi:57305), C2H5NO2, charge 0, SMILES [NH3+]CC(=O)[O-]
- L-homoserine (MNXM353; chebi:57476), C4H9NO3, charge 0, SMILES [NH3+][C@@H](CCO)C(=O)[O-]

The same reaction in each source database:
- BiGG r1685 (Y+LAT2 Utilized transport): Glycine [cytosol] + Sodium [cytosol] + L-Homoserine [extracellular] = L-Homoserine [cytosol] + Glycine [extracellular] + Sodium [extracellular]
- VMH r1685: Sodium [extracellular] + Glycine [extracellular] + L-homoserine [cytosol] => Sodium [cytosol] + Glycine [cytosol] + L-homoserine [extracellular]
